2-Hexaprenylphenol (cpd03437) in ModelSEED biochemistry

formula C36H54O, charge 0, mass 502.0; SMILES CC(C)=CCC/C(C)=C/CC/C(C)=C/CC/C(C)=C/CC/C(C)=C/CC/C(C)=C/Cc1ccccc1O; InChIKey SWYAYSXDWCPYPJ-DUBIXASGSA-N

Synonyms: 2-[(2E,6E,10E,14E,18E)-3,7,11,15,19,23-hexamethyltetracosa-2,6,10,14,18,22-hexaen-1-yl]phenol; 2-all-trans-hexaprenylphenol

KEGG C05800; ChEBI 1110

Formed in:
- H+ + 3-Hexaprenyl-4-hydroxybenzoate => CO2 + 2-Hexaprenylphenol (rxn51942)
Consumed in:
- CO2 + 2-Hexaprenylphenol => 3-Hexaprenyl-4,5-dihydroxybenzoate (rxn03225, EC 4.1.1.-)
- NADPH + O2 + H+ + 2-Hexaprenylphenol => H2O + NADP + 2-Hexaprenyl-6-hydroxyphenol (rxn03388, EC 1.14.13.-)